Pathway: glycolysis
Organism: Kluyveromyces lactis (strain ATCC 8585 / CBS 2359 / DSM 70799 / NBRC 1267 / NRRL Y-1140 / WM37) (Yeast) (Candida sphaerica)

Class: Carbohydrate degradation

Sub-pathway: D-glyceraldehyde 3-phosphate and glycerone phosphate from D-glucose
Step 1 of 4: Glucokinase-1, gene GLK1 (KLLA0C01155g), UniProt Q6CUZ3, EC 2.7.1.2, 2.7.1.1
  D-glucose + ATP => D-glucose 6-phosphate + ADP + H(+) [RHEA:17825] PMID:17573926
  a D-hexose + ATP => a D-hexose 6-phosphate + ADP + H(+) [RHEA:22740] PMID:17573926
  D-mannose + ATP => D-mannose 6-phosphate + ADP + H(+) [RHEA:11028] PMID:17573926
  Evidence for the pathway: experimental (PMID:17573926)
Step 1 of 4: Hexokinase, gene RAG5 (KLLA0D11352g), UniProt P33284, EC 2.7.1.1
  a D-hexose + ATP => a D-hexose 6-phosphate + ADP + H(+) [RHEA:22740] PMID:12882981
  D-fructose + ATP => D-fructose 6-phosphate + ADP + H(+) [RHEA:16125] PMID:12882981
  D-glucose + ATP = D-glucose 6-phosphate + ADP + H(+) [RHEA:17825] PMID:12882981
  Function: Catalyzes the phosphorylation of hexose, such as D-glucose and D-fructose, to hexose 6-phosphate (D-glucose 6-phosphate and D-fructose 6-phosphate, respectively) (PubMed:12882981). Has higher affinity for D-glucose (PubMed:12882981). Mediates the initial step of glycolysis by catalyzing phosphorylation of D-glucose to D-glucose 6-phosphate (PubMed:12882981).
  Evidence for the pathway: curator inference (PMID:12882981)
Step 2 of 4: Glucose-6-phosphate isomerase, gene RAG2 (KLLA0E23595g), UniProt P12341, EC 5.3.1.9, 5.1.3.-
  alpha-D-glucose 6-phosphate <=> beta-D-fructose 6-phosphate [RHEA:11816]
  alpha-D-glucose 6-phosphate <=> beta-D-glucose 6-phosphate [RHEA:16249]
  alpha-D-fructose 6-phosphate <=> beta-D-fructose 6-phosphate [RHEA:85579]
  alpha-D-mannose 6-phosphate <=> beta-D-mannose 6-phosphate [RHEA:85583]
  D-glucose 6-phosphate <=> D-mannose 6-phosphate [RHEA:85575]
  Location: Cytoplasm, cytosol
  Function: Isomerase that catalyzes the conversion of alpha-D-glucose-6-phosphate to beta-D-fructose-6-phosphate, the second step in glycolysis, and the reverse reaction in gluconeogenesis, within the cytoplasm (By similarity). Also shows C2-epimerase activity, interconverting D-glucose-6-phosphate (G6P) and D-mannose-6-phosphate (M6P) (By similarity). Also displays anomerase activity, interconverting alpha and beta-anomeric forms of G6P, D-fructose-6-phosphate and M6P (By similarity).
  Evidence for the pathway: curator inference
Step 3 of 4: ATP-dependent 6-phosphofructokinase subunit alpha, gene PFK1 (KLLA0A05544g), UniProt Q03215, EC 2.7.1.11
  beta-D-fructose 6-phosphate + ATP = beta-D-fructose 1,6-bisphosphate + ADP + H(+) [RHEA:16109]
  Cofactors: Mg(2+)
  Regulation: Allosterically activated by ADP, AMP, or fructose 2,6-bisphosphate, and allosterically inhibited by ATP or citrate.
  Location: Cytoplasm
  Function: Catalyzes the phosphorylation of D-fructose 6-phosphate to fructose 1,6-bisphosphate by ATP, the first committing step of glycolysis.
  Evidence for the pathway: by sequence model
Step 3 of 4: ATP-dependent 6-phosphofructokinase subunit beta, gene PFK2 (KLLA0F06248g), UniProt Q03216, EC 2.7.1.11
  beta-D-fructose 6-phosphate + ATP = beta-D-fructose 1,6-bisphosphate + ADP + H(+) [RHEA:16109]
  Cofactors: Mg(2+)
  Regulation: Allosterically activated by ADP, AMP, or fructose 2,6-bisphosphate, and allosterically inhibited by ATP or citrate.
  Location: Cytoplasm
  Function: Catalyzes the phosphorylation of D-fructose 6-phosphate to fructose 1,6-bisphosphate by ATP, the first committing step of glycolysis.
  Evidence for the pathway: by sequence model
Step 4 of 4: Fructose-bisphosphate aldolase, gene FBA1 (KLLA0E07546g), UniProt Q9C2U0, EC 4.1.2.13
  beta-D-fructose 1,6-bisphosphate = D-glyceraldehyde 3-phosphate + dihydroxyacetone phosphate [RHEA:14729]
  Cofactors: Zn(2+)
  Function: Catalyzes the aldol condensation of dihydroxyacetone phosphate (DHAP or glycerone-phosphate) with glyceraldehyde 3-phosphate (G3P) to form fructose 1,6-bisphosphate (FBP) in gluconeogenesis and the reverse reaction in glycolysis.

Sub-pathway: D-glyceraldehyde 3-phosphate from glycerone phosphate
Step 1 of 1: Triosephosphate isomerase, gene TPI1 (KLLA0F18832g), UniProt Q6CJG5, EC 5.3.1.1
  D-glyceraldehyde 3-phosphate = dihydroxyacetone phosphate [RHEA:18585]

Sub-pathway: pyruvate from D-glyceraldehyde 3-phosphate
Step 1 of 5: Glyceraldehyde-3-phosphate dehydrogenase 1, gene GAP1 (KLLA0F20988g), UniProt P17819, EC 1.2.1.12
  D-glyceraldehyde 3-phosphate + phosphate + NAD(+) = (2R)-3-phospho-glyceroyl phosphate + NADH + H(+) [RHEA:10300]
  Location: Cytoplasm
Step 1 of 5: Glyceraldehyde-3-phosphate dehydrogenase 2, gene GAP2 (KLLA0A11858g), UniProt Q6CX23, EC 1.2.1.12
  D-glyceraldehyde 3-phosphate + phosphate + NAD(+) = (2R)-3-phospho-glyceroyl phosphate + NADH + H(+) [RHEA:10300]
  Location: Cytoplasm
Step 2 of 5: Phosphoglycerate kinase, gene PGK (KLLA0A11011g), UniProt P14828, EC 2.7.2.3
  (2R)-3-phosphoglycerate + ATP = (2R)-3-phospho-glyceroyl phosphate + ADP [RHEA:14801]
  Cofactors: Mg(2+)
  Location: Cytoplasm. Mitochondrion
  Function: Catalyzes one of the two ATP producing reactions in the glycolytic pathway via the reversible conversion of 1,3-diphosphoglycerate to 3-phosphoglycerate (By similarity). Both L- and D- forms of purine and pyrimidine nucleotides can be used as substrates, but the activity is much lower on pyrimidines (By similarity). Negatively regulates the biosynthesis of acetyl-CoA from pyruvate in the mitochondrion (By similarity).
  Evidence for the pathway: by similarity
Step 4 of 5: Enolase, gene ENO (KLLA0A09185g), UniProt Q70CP7, EC 4.2.1.11
  (2R)-2-phosphoglycerate = phosphoenolpyruvate + H2O [RHEA:10164]
  Cofactors: Mg(2+)
  Location: Cytoplasm
Step 5 of 5: Pyruvate kinase, gene PYK1 (KLLA0F23397g), UniProt Q875M9, EC 2.7.1.40
  pyruvate + ATP = phosphoenolpyruvate + ADP + H(+) [RHEA:18157]
  Cofactors: Mg(2+), K(+)
